Pathway figure: Transcriptome Analysis Reveals Novel Entry Mechanisms and a Central Role of SRC in Host Defense during High Multiplicity Mycobacterial Infection
Paper: Transcriptome Analysis Reveals Novel Entry Mechanisms and a Central Role of SRC in Host Defense during High Multiplicity Mycobacterial Infection. Jay Zhang. PLoS One. 2013;8(6):e65128. PMC3688827, F6
Text mining of the figure suggests these Homo sapiens genes: ITGAV, PLAUR, THBS1, PVR, SRC, TGFB1, JUNB, KPNA3, CTNNB1, EGR1, ARNT, MYC, REL, AHR, NFKB1, NLRP3, HMOX1, DNAJB6, SOD2, DNAJB2, CDKN1A, GCLC, HERPUD1, TXNRD1, FAS, ABCC1, IL1B

Caption: Shown are AhR signaling, the NRF2-mediated oxidative stress response, and the NLRP3 inflammasome activation pathway regulated by ITGA5/ITGAV and SRC axis. Up-regulated genes downstream of ITGA5/ITGAV and SRC were linked to these three identified signaling pathways with data only displayed from BCG infection. For details on gene abbreviations and fold changes compared with control, see . The network is graphically represented as nodes (gene products) and edges (the biological relationship between nodes). Red-shaded nodes represent up-regulated genes.
